Pathway figure: Anti-apoptotic effects of Sonic hedgehog signalling through oxidative stress reduction in astrocytes co-cultured with excretory-secretory products of larval Angiostrongylus cantonensis
Paper: Anti-apoptotic effects of Sonic hedgehog signalling through oxidative stress reduction in astrocytes co-cultured with excretory-secretory products of larval Angiostrongylus cantonensis. Kuang-Yao Chen, et al. Sci Rep. 2017;7:41574. PMC5294578, F8
Text mining of the figure suggests these Homo sapiens genes: PTCH1, SOD2, GLI1, SOD3, SOD1, SHH

Caption: . Schematic diagram of anti-apoptotic effects of Sonic hedgehog (Shh) signalling pathway in astrocytes co-cultured with excretory-secretory products (ESP) of Angiostrongylus cantonensis through oxidative stress reduction.
